R-loops cause genomic instability in Wiskott-Aldrich syndrome Thelper lymphocytes
R-loops cause genomic instability in Wiskott-Aldrich syndrome Thelper lymphocytes. Koustav Sarkar, et al. J Allergy Clin Immunol. 2018 Jul;142(1):219-234. PMC6003829, F8

Event in blue-box denotes our previously published finding. Events in yellow-box denote our findings of this study. Unboxed events denote predicted consequences of our results. Bold black arrows connect proposed mechanistic pathway for the observed signaling outcomes based on our findings of this study. Hatched grey arrows indicate putative consequences of our findings on other related pathways, not tested in this study, but predicted from published results in other systems. Model: Loss of WASp disrupts chromatin-occupancy of CDK9 and TOP1. CDK9-deficiency contributes to impaired S2P-modification, the latter further compromising TOP1 recruitment to RNAP2. S2P-deficient RNAP2 can still generate short, unprocessed mRNA transcripts, which could fuel R-loop formation. TOP1 defect will also contribute to R-loop formation through its effects both on DNA-supercoiling and splicing factors.- R-loops are known to incite DNA-damage, which via ATM-mediated spliceosome displacement, could further fuel R-loop formation. R-loop-mediated DDR-signaling activates S2P-phosphatases, e.g., protein phosphatase-1, which will dephosphorylate S2P contained within the elongation-complex in the gene-body. Together, a feed-forward causative loop of either R-loops⇒elongation-defect⇒R-loops (R-loop model) or elongation-defect⇒R-loops⇒elongation-defect (S2P model) will develop in WASp-deficient Th1-cells, resulting in R-loop-mediated DSBs. DSBs will elicit chronic-DDR, the latter known to perturb the global transcription programs of the affected cell, including provoking pro-inflammation,, which we propose contributes to immunodeficiency and autoimmunity/autoinflammation in both cell-autonomous and non-cell autonomous fashion.

Candidate Homo sapiens genes, from OCR of the figure and alias matching: TH, TOP1, CDK9, ATM
